Relations of Homo sapiens SGCG in Comparative Toxicogenomics Database, through Pathway Commons
This database curates links between chemicals and genes. Its gene-to-gene pairs are inferred by rule, often only because both genes are linked to the same chemical, so the cited papers may not show a direct effect.

SGCG has its expression controlled by NOG [PMID 27188386].
SGCG is affected by 17beta-estradiol [PMID 19619570, 21185374, 31614463]; 2,2',4,4'-Tetrabromodiphenyl ether [PMID 31173147]; 2,3,7,8-tetrachlorodibenzodioxine [PMID 19619570]; 3,3',5,5'-tetrabromobisphenol A [PMID 33476716]; Enterolactone [PMID 19167446]; Resveratrol [PMID 19167446]; acrylamide [PMID 32763439]; aflatoxin B1 [PMID 30157460]; benzo[a]pyrene [PMID 22228805, 22316170, 27901495]; coumestrol [PMID 19167446]; dorsomorphin [PMID 27188386]; doxorubicin [PMID 29803840, 30031762]; fonofos [PMID 22847954]; hydroquinone [PMID 31256213]; nickel atom [PMID 25583101]; parathion [PMID 22847954]; sodium arsenite [PMID 28589171]; sunitinib [PMID 31533062]; temozolomide [PMID 31758290]; terbufos [PMID 22847954]; triclosan [PMID 30510588]; valproic acid [PMID 17292431, 23179753, 24383497, 25979313, 26272509, 27188386 and 1 more].